Ganglioside Ac-O-9-GT1b(d20:0)

SwissLipids class SLM:000758598.
Synonyms: N-acetyl-alpha-neuraminosyl-(2->3)-beta-D-galactosyl-(1->3)-N-acetyl-beta-galactosaminyl-(1->4)-[alpha-N-acetyl-9-O-acetylneuraminosyl-(2->8)-N-acetyl-alpha-neuraminosyl-(2->3)]-beta-D-galactosyl-(1->4)-beta-D-glucosyl-(1<->1')-ceramide(d20:0)(3-)
Parent class: N-acetyl-alpha-neuraminosyl-(2->3)-beta-D-galactosyl-(1->3)-N-acetyl-beta-galactosaminyl-(1->4)-[alpha-N-acetyl-9-O-acetylneuraminosyl-(2->8)-N-acetyl-alpha-neuraminosyl-(2->3)]-beta-D-galactosyl-(1->4)-beta-D-glucosyl-(11')-ceramide(3-)
Formula: C82H135N5O48R
SMILES: [C@@]1(O[C@H]2[C@H]([C@H](O[C@H]([C@@H]2O)O[C@@H]3[C@H](O[C@@H](OC[C@@H]([C@@H](CCCCCCCCCCCCCCCCC)O)NC(=O)*)[C@@H]([C@H]3O)O)CO)CO)O[C@H]4[C@@H]([C@H]([C@@H](O)[C@H](O4)CO)O[C@@H]5O[C@@H]([C@@H]([C@@H]([C@H]5O)O[C@]6(O[C@]([C@@H]([C@H](C6)O)NC(C)=O)([C@@H]([C@@H](CO)O)O)[H])C([O-])=O)O)CO)NC(C)=O)(O[C@]([C@H](NC(=O)C)[C@H](C1)O)([C@@H]([C@H](O[C@]7(O[C@]([C@@H]([C@H](C7)O)NC(C)=O)([C@@H]([C@@H](COC(=O)C)O)O)[H])C([O-])=O)CO)O)[H])C([O-])=O
ChEBI: CHEBI:142337
Lipid structures in the class: 85